Pathway figure: Anthocyanin and flavonol biosynthetic pathway
Paper: The evolution of plant nuclear genes. Michael T. Clegg, et al. Proc Natl Acad Sci U S A. 1997 Jul 22;94(15):7791-7798. PMC33705, F2

Caption: Anthocyanin and flavonol biosynthetic pathway. The enzymes in bold represent the core genes of flavonoid biosynthesis. PAL, phenylalanine ammonia-lyase; C4H, cinnamate 4-hydroxylase; 4CL, 4-coumarate-coenzyme A ligase; CHS, chalcone synthase; CHI, chalcone isomerase; F3H, flavanone 3-hydroxylase; F3′H, flavonoid 3′-hydroxylase; F3′5′H, flavonoid 3′5′-hydroxylase; DFR, dihydroflavonol 4-reductase; AS, anthocyanidin synthase; UF3GT, UDP-glucose flavonoid 3-oxy-glucosyl transferase; RT, rhamnosyl transferase. Also shown within the box associated with enzyme designations are the gene super families from which particular enzymes are thought to be derived.
